SSN8 (SGD:S000004970)
GO-CAM causal activity model. Organism: Saccharomyces cerevisiae S288C.

Annotated activities:
- SSN8 has RNA polymerase II core promoter sequence-specific DNA binding; input HSP104; part of cellular response to heat [direct assay: PMID 23447536]
- SSN8 has RNA polymerase II core promoter sequence-specific DNA binding; input SSA4; part of cellular response to heat [direct assay: PMID 23447536]
- SSN8 has RNA polymerase II core promoter sequence-specific DNA binding; input ZPR1; part of cellular response to heat [direct assay: PMID 23447536]
- SSN8 has RNA polymerase II core promoter sequence-specific DNA binding; input HSP82; part of cellular response to heat [direct assay: PMID 23447536]
- SSN8 has cyclin-dependent protein serine/threonine kinase regulator activity [mutant phenotype: PMID 7732022]
- SSN8 has cyclin-dependent protein serine/threonine kinase regulator activity; input SSN3 [direct assay: PMID 7877695]
- SSN8 acts in positive regulation of transcription by RNA polymerase II (part of meiotic cell cycle) [mutant phenotype: PMID 12455972]
- SSN8 acts in positive regulation of transcription by galactose [mutant phenotype: PMID 15601835]
- SSN8 acts in positive regulation of transcription by RNA polymerase II [direct assay: PMID 14749387]
- SSN8 acts in negative regulation of transcription by RNA polymerase II [mutant phenotype: PMID 16109375]
Other statements:
- SSN8 (part of mediator complex) [direct assay: PMID 11383511]